Candidate Homo sapiens genes, from OCR of the figure and alias matching: IL1B, TNF, BMX, MYD88, BTK, SYK, MAL, PDK1

Caption: Iso-α-acids can exert anti-inflammatory activity by inhibiting the NF-kB pathway by acting on several kinases involved upstream and downstream of the signal transduction. Consequently, the dysregulated secretion of adipokines and pro-inflammatory cytokines related to obesity decreased.
Paper: The Promising Ability of Humulus lupulus L. Iso-α-acids vs. Diabetes, Inflammation, and Metabolic Syndrome: A Systematic Review. Maria Ponticelli, et al. Molecules. 2021 Feb;26(4):954. PMC7916982, F9
Pathway figure: Iso-Alpha-acids can exert anti-inflammatory activity by inhibiting the NF-kB pathway by acting on several kinases involved upstream and downstream of the signal transduction
